Ifosfamide (cpd16325) in ModelSEED biochemistry

formula C7H15Cl2N2O2P, charge 0, mass 260.0; SMILES O=P1(NCCCl)OCCCN1CCCl; InChIKey HOMGKSMUEGBAAB-UHFFFAOYSA-N

Synonyms: Isophosphamide

KEGG C07047

Consumed in:
- NADPH + O2 + H+ + Ifosfamide => H2O + NADP + 4-Hydroxyifosfamide (rxn11813, EC 1.14.14.1)
- Ifosfamide => 2-Chloroethanal + 3-Dechloroethylifosfamide (rxn11814, EC 1.14.14.1)
- Ifosfamide => 2-Chloroethanal + 2-Dechloroethylifosfamide (rxn11815, EC 1.14.14.1)